Pathway: pentose phosphate pathway
Organism: Hydrogenovibrio crunogenus (strain DSM 25203 / XCL-2) (Thiomicrospira crunogena)

Class: Carbohydrate degradation

Sub-pathway: D-ribose 5-phosphate from D-ribulose 5-phosphate (non-oxidative stage)
Step 1 of 1: Ribose-5-phosphate isomerase A, gene rpiA (Tcr_1568), UniProt Q31FB3, EC 5.3.1.6
  aldehydo-D-ribose 5-phosphate = D-ribulose 5-phosphate [RHEA:14657]
  Function: Catalyzes the reversible conversion of ribose-5-phosphate to ribulose 5-phosphate.
  Evidence for the pathway: by sequence model
